One subsystem of  (BioModels MODEL2408040001), a genome-scale metabolic model of an unnamed organism: 16 reactions and 28 genes.

- trans-Aconitate <-> cis-Aconitate in the cytoplasm. aconitate isomerase (spontaneous) (EC 5.3.3.7), spontaneous (no gene).
- S-Adenosyl-L-methionine + trans-Aconitate -> S-Adenosyl-L-homocysteine + E-3-carboxy-2-pentenedioate 6-methyl ester in the cytoplasm. Trans-aconitate methyltransferase (EC 2.1.1.144), encoded by SCO3132.
- H2O + ATP -> H+ + ADP + Phosphate in the cytoplasm. ATP maintenance requirement (EC 3.6.1.15, 3.6.1.3, 3.6.1.5), no gene assigned.
- 2 Hydrogen peroxide -> 2 H2O + O2 in the cytoplasm. catalase (EC 1.11.1.6), encoded by SCO0379 or SCO0560 or (SCO0666 and SCO2529) or SCO6204 or SCO7590.
- NADPH + CO2 + Crotonoyl-CoA -> NADP+ + (2S)-ethylmalonyl-CoA in the cytoplasm. crotonyl-CoA carboxylase/reductase (EC 1.3.1.85), encoded by SCO6473.
- (2S)-ethylmalonyl-CoA <-> (2R)-ethylmalonyl-CoA in the cytoplasm. ethylmalonyl-CoA epimerase (EC 5.1.99.1), encoded by SCO5398.
- (2R)-ethylmalonyl-CoA <-> (2S)-methylsuccinyl-CoA in the cytoplasm. (2R)-ethylmalonyl-CoA CoA-carbonylmutase, encoded by SCO6472.
- NAD+ + Choline -> H+ + NADH + Betaine aldehyde in the cytoplasm. choline dehydrogenase (EC 1.1.99.1), encoded by SCO4829.
- H2O + NAD+ + Betaine aldehyde -> 2 H+ + NADH + Glycine betaine in the cytoplasm. betaine-aldehyde dehydrogenase (EC 1.2.1.8), encoded by SCO4828.
- NADP+ + H2O + Betaine aldehyde -> NADPH + 2 H+ + Glycine betaine in the cytoplasm. betaine-aldehyde dehydrogenase (EC 1.2.1.8), encoded by SCO4828.
- Hydrogen peroxide + 2 Reduced glutathione -> 2 H2O + Oxidized glutathione in the cytoplasm. glutathione peridoxase (EC 1.11.1.9), encoded by SCO4444.
- H2O + CO2 <-> H+ + Bicarbonate in the cytoplasm. HCO3 equilibration reaction (EC 4.2.1.1), encoded by SCO2093 or SCO3562 or SCO3721 or SCO6055.
- Hydrogen peroxide + Methanol -> 2 H2O + Formaldehyde in the cytoplasm. Peroxidase (multiple substrates) (EC 1.11.1.7), encoded by SCO0560.
- 2 H+ + 2 Superoxide anion -> O2 + Hydrogen peroxide in the cytoplasm. superoxide dismutase (EC 1.15.1.1), encoded by SCO0999 or SCO2633 or SCO5254.
- Hydrogen peroxide + Reduced thioredoxin -> 2 H2O + Oxidized thioredoxin in the cytoplasm. hydrogen peroxide reductase (thioredoxin) (EC 1.11.1.15, 1.11.1.16), encoded by ((SCO2901 or SCO7353) and (SCO0885 or SCO3889 or SCO5419 or SCO5438)) or SCO4444.
- 2 H2O + O2 + Urate -> CO2 + Hydrogen peroxide + Allantoin in the cytoplasm. uricase (EC 1.7.3.3), encoded by SCO6210 and SCO6211.

Genes: SCO3132, SCO4828, SCO0379, SCO0560, SCO0666, SCO2529, SCO6204, SCO7590, SCO6473, SCO4829, SCO6472, SCO5398, SCO4444, SCO2093, SCO3562, SCO3721, SCO6055, SCO0999, SCO2633, SCO5254, SCO2901, SCO7353, SCO0885, SCO3889, SCO5419, SCO5438, SCO6210, SCO6211

Subsystem: Unassigned